alpha-D-GlcNAc-(1->4)-beta-D-Gal-(1->3)-GalNAc-PP-Und (cpd47322) in ModelSEED biochemistry

formula C77H126N2O22P2, charge -2, mass 1493.79; SMILES CC(=O)N[C@H]1[C@@H](O[C@@H]2[C@H](O)[C@@H](O)[C@H](O[C@H]3[C@@H](O)[C@@H](CO)O[C@H](OP(=O)([O-])OP(=O)([O-])OC/C=C(/C)CC/C=C(/C)CC/C=C(/C)CC/C=C(/C)CC/C=C(/C)CC/C=C(/C)CC/C=C(/C)CC/C=C(/C)CC/C=C(\C)CC/C=C(\C)CCC=C(C)C)[C@@H]3NC(C)=O)O[C@@H]2CO)O[C@H](CO)[C@@H](O)[C@@H]1O; InChIKey HZCBFFHKQKIJFE-OCNYXQAASA-L

Synonyms: N-acetyl-alpha-D-glucosaminyl-[1->4]-beta-D-galactosyl-[1->3]-N-acetyl-alpha-D-galactosamine-diphospho-ditrans,octacis-undecaprenol

MetaCyc CPD-24099

Formed in:
- UDP-N-acetylglucosamine + beta-D-Gal-(1->3)-alpha-D-GalNAc-diphospho-ditrans,octacis-undecaprenol <=> UDP + H+ + alpha-D-GlcNAc-(1->4)-beta-D-Gal-(1->3)-GalNAc-PP-Und (rxn60163)
Consumed in:
- dTDP-rhamnose + alpha-D-GlcNAc-(1->4)-beta-D-Gal-(1->3)-GalNAc-PP-Und <=> H+ + dTDP + alpha-L-Rha-(1->4)-alpha-D-GlcNAc-(1->4)-beta-D-Gal-(1->3)-GalNAc-PP-Und (rxn57210)